Organism: Homo sapiens
Category: Metabolite Pathway / Metabolic

Summary
Chlorhexidine is a drug that is not metabolized by the human body as determined by current research and biotransformer analysis. Chlorhexidine passes through the liver and is then excreted from the body mainly through the kidney.

Proteins
Solute carrier organic anion transporter family member 1B1 (SLCO1B1, Q9Y6L6)

Compounds and other labels in the diagram
Chlorhexidine; Liver

References
PMID 29126136, PMID 10358072, PMID 10601278, PMID 10644574

Pathway: Chlorhexidine Drug Metabolism (SMP0130778, PW132446)